# 3'-dehydrocarminate lyase (kermesate-forming)
KEGG reaction R13184

## Equation
3'-Dehydrocarminate <=> 1,5-Anhydro-D-erythro-hex-1-en-3-ulose + Kermesate

## Compounds
- 3'-Dehydrocarminate (C22530, C22H18O13)
- 1,5-Anhydro-D-erythro-hex-1-en-3-ulose (C22562, C6H8O5)
- Kermesate (C22689, C16H10O8)

## Enzymes
- 3'-dehydrocarminate deglycosidase (EC 4.1.99.28)

## Cross-references
- RHEA: 76570
